Neutrophils
Organism: Homo sapiens
Source: PanglaoDB, cell type

Members (78):
1. ADAM8, ADPGK, ARG2, ASPRV1, AZU1, BST1, C5AR1, CAMP, CCL3, CCR1, CCRL2, CD14, CD177, CD24, CD33, CEACAM1, CEACAM8, CFP, CLEC4D, CLEC4E, CRP, CSF3R, CTSG, CXCL2, CXCR1, CXCR2, DEFA1B, DEFA3, DOCK8, ELANE, FCGR1A, FCGR3A, FUT4, HDC, HP, IL1B, IL1R2, ITGAM, ITGAX, JAML, LCN2, LRG1, LTF, LYST, LYZ, MME, MMP8, MMP9, MPO, MYLK
2. NCF1, NLRP3, O08692, O35744, OAS3, OSM, P13634, P27784, P35461, P51670, PECAM1, PILRA, PRTN3, PSTPIP1, PTGS2, Q8K426, Q91WW4, Q9JKE1, S100A4, S100A8, S100A9, SELL, SERPINB1, SLC1A5, SNX20, SORL1, TLR2, TREM1